Enzyme class EC 1.19.-.-: Oxidoreductases > Acting on reduced flavodoxin as donor

Members:

- EC 1.19.1.-: With NAD(+) or NADP(+) as acceptor
- EC 1.19.6.-: With dinitrogen as acceptor
